Organism: Rattus norvegicus
Source: PhosphoSitePlus regulatory sites

Modified sites with a known effect (12):
- T492 phosphorylation: KTTPSPKtPPGSGEP | process: neural plasticity | PMID 33648608
- S510 phosphorylation: GERSGYSsPGSPGTP | function: molecular association, regulation; protein conformation | process: neural plasticity | protein binding: PPP1CC (induced) | PMID 33519375; 36859689
- S513 phosphorylation: SGYSSPGsPGTPGSR | function: molecular association, regulation; protein conformation | process: neural plasticity | protein binding: PPP1CC (induced) | PMID 28784767; 33519375; 36859689
- T516 phosphorylation: SSPGSPGtPGSRSRT | function: molecular association, regulation; protein conformation | protein binding: PPP1CC (induced) | PMID 28784767; 36859689
- S519 phosphorylation: GSPGTPGsRSRTPSL | function: molecular association, regulation | note: aggregation | PMID 28784767
- T542 phosphorylation: KKVAVVRtPPKSPSA | process: neural plasticity; cytoskeletal reorganization | PMID 18245083; 33768378
- S546 phosphorylation: VVRTPPKsPSASKSR | process: cytoskeletal reorganization | PMID 18245083
- S573 phosphorylation: NVRSKIGsTENLKHQ | domain Tubulin-binding | function: molecular association, regulation | process: cytoskeletal reorganization | PMID 18245083; 28784767
- S667 phosphorylation: RVQSKIGsLDNITHV | domain Tubulin-binding | process: cytoskeletal reorganization | PMID 18245083
- S707 phosphorylation: GAEIVYKsPVVSGDT | process: neural plasticity | PMID 33519375; 33797746
- S715 phosphorylation: PVVSGDTsPRHLSNV | process: cytoskeletal reorganization | PMID 18245083
- S727 phosphorylation: SNVSSTGsIDMVDSP | process: neural plasticity | PMID 33768378; 33797746

Protein: Mapt (microtubule-associated protein tau)
Protein type: ACETYLTRANSFERASE; Acetyltransferase; Cytoskeletal
UniProt: P19332
